Pathway: biotin biosynthesis
Organism: Bacteroides fragilis (strain 638R)

Class: Cofactor biosynthesis

Member: Malonyl-[acyl-carrier protein] O-methyltransferase, gene bioC (BF638R_1616), UniProt E1WTS2, EC 2.1.1.197
  malonyl-[ACP] + S-adenosyl-L-methionine = malonyl-[ACP] methyl ester + S-adenosyl-L-homocysteine [RHEA:17105]

Sub-pathway: 7,8-diaminononanoate from 8-amino-7-oxononanoate (SAM route)
Step 1 of 1: Biotin biosynthesis bifunctional protein BioAB, gene bioB (BF638R_1618), UniProt E1WTS4, EC 2.8.1.6, 2.6.1.62
  (4R,5S)-dethiobiotin + (sulfur carrier)-SH + 2 reduced [2Fe-2S]-[ferredoxin] + 2 S-adenosyl-L-methionine = (sulfur carrier)-H + biotin + 2 5'-deoxyadenosine + 2 L-methionine + 2 oxidized [2Fe-2S]-[ferredoxin] [RHEA:22060]
  (8S)-8-amino-7-oxononanoate + S-adenosyl-L-methionine = S-adenosyl-4-methylsulfanyl-2-oxobutanoate + (7R,8S)-7,8-diammoniononanoate [RHEA:16861]
  Cofactors: [4Fe-4S] cluster, [2Fe-2S] cluster, pyridoxal 5'-phosphate

Sub-pathway: biotin from 7,8-diaminononanoate
Step 2 of 2: Biotin biosynthesis bifunctional protein BioAB, gene bioB (BF638R_1618), UniProt E1WTS4, EC 2.8.1.6, 2.6.1.62
  (4R,5S)-dethiobiotin + (sulfur carrier)-SH + 2 reduced [2Fe-2S]-[ferredoxin] + 2 S-adenosyl-L-methionine = (sulfur carrier)-H + biotin + 2 5'-deoxyadenosine + 2 L-methionine + 2 oxidized [2Fe-2S]-[ferredoxin] [RHEA:22060]
  (8S)-8-amino-7-oxononanoate + S-adenosyl-L-methionine = S-adenosyl-4-methylsulfanyl-2-oxobutanoate + (7R,8S)-7,8-diammoniononanoate [RHEA:16861]
  Cofactors: [4Fe-4S] cluster, [2Fe-2S] cluster, pyridoxal 5'-phosphate
  Function: Catalyzes two activities which are involved in the biotine biosynthesis: the conversion of dethiobiotin (DTB) to biotin by the insertion of a sulfur atom into dethiobiotin via a radical-based mechanism, and the transfer of the alpha-amino group from S-adenosyl-L-methionine (SAM) to 7-keto-8-aminopelargonic acid (KAPA) to form 7,8-diaminopelargonic acid (DAPA).
